Pathway figure: Clinical, genetic, and immune landscape of meningioma in patients with NF2-schwannomatosis
Paper: The clinical, genetic, and immune landscape of meningioma in patients with NF2-schwannomatosis. Grace E Gregory, et al. Neurooncol Adv. 2023 May;5(Suppl 1):i94-i104. PMC10243851, F1
Text mining of the figure suggests these Homo sapiens genes: TSC1, TSC2, RHEB, CD44, LATS1, LATS2, CTNNB1, IRF3

Caption: The NF2 gene product merlin is a key tumor suppressor protein. The NF2 gene product merlin acts as a scaffolding protein that links the actin cytoskeleton to the extracellular matrix (ECM) via transmembrane proteins such as integrin and CD44 to maintain contact inhibition. Furthermore, merlin interacts with receptor tyrosine kinases (RTK) and acts at cell-cell tight and adherens junctions linking cadherins to intracellular actin filaments. Active merlin discourages aberrant cell division by negatively regulating cellular proliferation and survival signaling pathways: mammalian target of rapamycin (mTOR) through tuberous sclerosis complex 1/2 (TSC1/2) and Ras homolog enriched in brain (RHEB), phosphoinositide 3-kinase/protein kinase B/c-Jun N-terminal kinase (PI3K/Akt/JNK), Ras/Raf/mitogen-activated protein kinase/extracellular signal-regulated kinase (Ras/Raf/MEK/ERK), and Src/focal adhesion kinase/Rac/p21-activated kinase (Src/FAK/Rac/PAK). Proteins that are downregulated by active merlin are presented with a bold, red outline. However, merlin upregulates the Hippo pathway via the activation of large tumor suppressor kinase 1 and 2 (LATS1/2) to initiate yes-associated protein 1/transcriptional coactivator with PDZ-binding motif (YAP/TAZ) degradation. Furthermore, the stimulator of interferon genes (STING) pathway is positively regulated by merlin via interferon regulatory factor 3 (IRF3) interaction thus allowing RNA and DNA sensing to occur within the healthy cell. Created with BioRender.com.
